Type: protein
Organism: Homo sapiens

Curated causal relations that act on it:
ARF6 (ADP-ribosylation factor 6) up-regulates the activity of [this protein].
  Evidence (PMID 14565977; Rattus norvegicus, pyramidal neuron): Effects of ARF6 upon Axonogenesis Are Mediated by Phosphatidyl-inositol-4-phosphate 5-Kinase α. activated ARF6 stimulates the lipid-modifying enzyme PI(4)P 5-Kinase, leading to local increases in plasma membrane PIP2 and changes in actin dynamics. Alternatively, activation of Rac1 by upstream Rac1 activators or indirectly by ARF6-GTP results in stimulation of actin polymerization.

CSNK2A1 (Casein kinase II subunit alpha) up-regulates [this protein] by phosphorylation at Ser304 (DGEEEGEsDGTHPVG).
  Evidence (PMID 10508590; Homo sapiens, HeLa cell): Here, we demonstrate the partial purification of a protein kinase that phosphorylates the type iialpha pip kinase at a single site unique to that isoform - ser304. This kinase was identified as protein kinase ck2 (formerly casein kinase 2). Mutation of ser304 to aspartate to mimic its phosphorylation had no effect on pip kinase activity, but promoted both redistribution of the green fluorescent protein (gfp)-tagged enzyme in hela cells from the cytosol to the plasma membrane, and membrane ruffling.

PRKD1 (Serine/threonine-protein kinase D1) down-regulates [this protein] by phosphorylation at Thr376 (KAAHAAKtVKHGAGA).
  Evidence (PMID 16563698; Homo sapiens): We conclude that the type ii pip kinases are physiological targets for pkd phosphorylation, and that this modification is likely to regulate inositol lipid turnover by inhibition of these lipid kinases.

Regulated entity: PIP4K2A
Identifier: P48426
Protein name: Phosphatidylinositol 5-phosphate 4-kinase type-2 alpha